Dexmedetomidine
Mus musculus, Comparative Toxicogenomics Database, MeSH D020927

Interactions in context:
- Dexmedetomidine inhibits the reaction [Lipopolysaccharides results in increased cleavage of CASP1 protein] (PMID 30102002)
- Dexmedetomidine inhibits the reaction [Ethanol results in increased expression of CCL2 mRNA] (PMID 31954762)
- Dexmedetomidine inhibits the reaction [Lipopolysaccharides results in decreased expression of HSPA12B mRNA] (PMID 38901789)
- Dexmedetomidine inhibits the reaction [Lipopolysaccharides results in decreased expression of HSPA12B protein] (PMID 38901789)
- HSPA12B protein affects the reaction [Dexmedetomidine inhibits the reaction [Lipopolysaccharides results in increased activity of MPO protein]] (PMID 38901789)
- HSPA12B protein affects the reaction [Dexmedetomidine inhibits the reaction [Lipopolysaccharides results in increased expression of RELA mRNA]] (PMID 38901789)
- HSPA12B protein affects the reaction [Dexmedetomidine inhibits the reaction [Lipopolysaccharides results in increased expression of TLR4 protein]] (PMID 38901789)
- HSPA12B protein affects the reaction [Dexmedetomidine inhibits the reaction [Lipopolysaccharides results in increased expression of TNF protein]] (PMID 38901789)
- HSPA12B protein affects the reaction [Dexmedetomidine inhibits the reaction [Lipopolysaccharides results in increased phosphorylation of RELA protein]] (PMID 38901789)
- Dexmedetomidine inhibits the reaction [Ethanol results in increased expression of IL1B mRNA] (PMID 31954762)
- Dexmedetomidine inhibits the reaction [Lipopolysaccharides results in increased expression of IL1B protein] (PMID 38901789)
- Dexmedetomidine inhibits the reaction [Lipopolysaccharides results in increased secretion of IL1B protein] (PMID 30102002)
- MIR381 mRNA affects the reaction [Dexmedetomidine inhibits the reaction [Lipopolysaccharides results in increased secretion of IL1B protein]] (PMID 30102002)
- Dexmedetomidine inhibits the reaction [Ethanol results in increased expression of IL6 mRNA] (PMID 31954762)
- [Dexmedetomidine co-treated with Lipopolysaccharides] results in increased expression of MIR381 mRNA (PMID 30102002)
- MIR381 mRNA affects the reaction [Dexmedetomidine inhibits the reaction [Lipopolysaccharides results in increased secretion of TNF protein]] (PMID 30102002)
- Dexmedetomidine inhibits the reaction [Lipopolysaccharides results in increased activity of MPO protein] (PMID 38901789)
- Dexmedetomidine inhibits the reaction [Lipopolysaccharides results in increased expression of NLRP3 protein] (PMID 30102002)
- Dexmedetomidine inhibits the reaction [Lipopolysaccharides results in increased expression of RELA mRNA] (PMID 38901789)
- Dexmedetomidine inhibits the reaction [Lipopolysaccharides results in increased phosphorylation of RELA protein] (PMID 38901789)
- Dexmedetomidine inhibits the reaction [Lipopolysaccharides results in increased expression of TLR4 mRNA] (PMID 38901789)
- Dexmedetomidine inhibits the reaction [Lipopolysaccharides results in increased expression of TLR4 protein] (PMID 38901789)
- Dexmedetomidine inhibits the reaction [Ethanol results in increased expression of TNF mRNA] (PMID 31954762)
- Dexmedetomidine inhibits the reaction [Lipopolysaccharides results in increased expression of TNF protein] (PMID 38901789)
- Dexmedetomidine inhibits the reaction [Lipopolysaccharides results in increased secretion of TNF protein] (PMID 30102002)

Effects on cell and tissue processes:
- Dexmedetomidine inhibits the reaction [Ethanol results in decreased cell population proliferation], in Dentate Gyrus, Neural Stem Cells (PMID 31954762)
- Dexmedetomidine inhibits the reaction [Lipopolysaccharides results in increased leukocyte migration involved in inflammatory response], in Lung (PMID 38901789)
- Dexmedetomidine inhibits the reaction [[Lipopolysaccharides results in increased lipid oxidation] which results in increased abundance of Malondialdehyde], in Lung (PMID 38901789)
- HSPA12B protein affects the reaction [Dexmedetomidine inhibits the reaction [[Lipopolysaccharides results in increased lipid oxidation] which results in increased abundance of Malondialdehyde]], in Lung (PMID 38901789)
- Dexmedetomidine inhibits the reaction [Ethanol results in increased microglial cell activation], in Dentate Gyrus, Microglia (PMID 31954762)
- Dexmedetomidine inhibits the reaction [Ethanol results in decreased neurogenesis], in Dentate Gyrus (PMID 31954762)
- Dexmedetomidine inhibits the reaction [[Lipopolysaccharides affects nitric oxide metabolic process] which results in increased abundance of Nitric Oxide], in Lung (PMID 38901789)
- HSPA12B protein affects the reaction [Dexmedetomidine inhibits the reaction [[Lipopolysaccharides affects nitric oxide metabolic process] which results in increased abundance of Nitric Oxide]], in Lung (PMID 38901789)
- Dexmedetomidine inhibits the reaction [Lipopolysaccharides results in decreased superoxide dismutase activity], in Lung (PMID 38901789)
- HSPA12B protein affects the reaction [Dexmedetomidine inhibits the reaction [Lipopolysaccharides results in decreased superoxide dismutase activity]], in Lung (PMID 38901789)
